Pathway figure: Fumagillin biosynthetic pathway
Paper: Fumagillin, a Mycotoxin of Aspergillus fumigatus: Biosynthesis, Biological Activities, Detection, and Applications. Xabier Guruceaga, et al. Toxins (Basel). 2020 Jan;12(1):7. PMC7020470, F4
Candidate Homo sapiens genes, from OCR of the figure and alias matching: PPOX
